iDPM21RW: Model of Dolosigranulum pigrum 83VPs KB5 (BioModels MODEL2012220003): Vitamin B6 metabolism - Dolosigranulum pigrum
Organism: Dolosigranulum pigrum
7 reactions and 4 genes.

reaction | equation | compartment | EC | gene rule | PMID
HYPOE: Hypothetical enyme | H2O + Pyridoxamine 5'-phosphate => Phosphate + Pyridoxamine | cytosol | 3.1.3.74 | WP_143333631.1 | -
PYDAMK: Pyridoxamine kinase | ATP + Pyridoxamine => ADP + H+ + Pyridoxamine 5'-phosphate | cytosol | 2.7.1.35 | - | -
PYAM5PO: Pyridoxamine 5'-phosphate oxidase | H2O + O2 + Pyridoxamine 5'-phosphate => Hydrogen peroxide + Ammonium + Pyridoxal 5'-phosphate | cytosol | 1.4.3.5 | - | -
PYDXPP: Pyridoxal 5-phosphate phosphatase | H2O + Pyridoxal 5'-phosphate => Phosphate + Pyridoxal | cytosol | 3.1.3.74 | WP_077862602.1 or WP_077863225.1 or WP_143333393.1 or WP_143333631.1 | -
PYDXK: Pyridoxal kinase | ATP + Pyridoxal => ADP + H+ + Pyridoxal 5'-phosphate | cytosol | 2.7.1.35 | - | -
PDXPP: Pyridoxine 5-phosphate phosphatase | H2O + Pyridoxine 5'-phosphate => Phosphate + Pyridoxine | cytosol | 3.1.3.74 | WP_077862602.1 or WP_143333631.1 | -
PYDXNK: Pyridoxine kinase | ATP + Pyridoxine => ADP + H+ + Pyridoxine 5'-phosphate | cytosol | 2.7.1.35 | - | -

Genes: WP_143333631.1, WP_077862602.1, WP_077863225.1, WP_143333393.1